Cd69 (MGI:MGI:88343)
Organism: Mus musculus
Type: Gene Ontology causal activity model

Other statements:
- Cd69 (located in cell surface) [direct assay: PMID 15184345]
- Cd69 (located in external side of plasma membrane (part of CD4-positive, alpha-beta T cell)) [direct assay: PMID 16227984]
- Cd69 (located in external side of plasma membrane (part of CD4-positive, alpha-beta T cell)) [direct assay: PMID 16973387]
- Cd69 (located in external side of plasma membrane (part of CD8-positive, alpha-beta T cell)) [direct assay: PMID 16973387]
- Cd69 (located in external side of plasma membrane (part of T cell)) [direct assay: PMID 7589135]
- Cd69 (located in external side of plasma membrane (part of T cell; part of lymph node)) [direct assay: PMID 7630421]
- Cd69 (located in external side of plasma membrane (part of T cell; part of spleen)) [direct assay: PMID 19008373]
- Cd69 (located in external side of plasma membrane (part of neutrophil)) [direct assay: PMID 19349303]
- Cd69 (located in external side of plasma membrane (part of thymocyte)) [direct assay: PMID 18836449]
- Cd69 (located in external side of plasma membrane) [direct assay: PMID 17082577]